# Ascorbate + 2 Ferricytochrome c <=> Dehydroascorbate + 2 Ferrocytochrome c + 2 H+
KEGG reaction R07679

Equation:
Ascorbate + 2 Ferricytochrome c <=> Dehydroascorbate + 2 Ferrocytochrome c + 2 H+

Compounds:
* Ascorbate (C00072, C6H8O6)
* H+ (C00080, H)
* Ferricytochrome c (C00125, C42H44FeN8O8S2R4)
* Ferrocytochrome c (C00126, C42H44FeN8O8S2R4)
* Dehydroascorbate (C05422, C6H6O6)

Substrate-product pairs:
* Ferricytochrome c / Ferrocytochrome c (RC00016)
* Ascorbate / Dehydroascorbate (RC00092)

Pathways:
* Ascorbate and aldarate metabolism (map00053)

Enzymes:
* L-galactonolactone dehydrogenase (EC 1.3.2.3)

Orthologs:
* L-galactono-1,4-lactone dehydrogenase (GLDH, K00225): Arabidopsis GLDH

Comment:
* spontaneous
* the second step of two-step reaction (see R12144, R00640+R07679)

Cross-references:
* RHEA: 14760 15852
